Regulon: RafR regulon
Species: Erwinia carotovora subsp. atroseptica SCRI1043
Database: RegPrecise 3
Biological process: Raffinose utilization
Effector: Raffinose
Regulator family: LacI
Regulator locus tag: ECA0755
Regulog: RafR - Enterobacteriales
Regulator type: Transcription factor
Regulation mode: repressor
Size: 2 genes in 1 operons
Method: comparative genomics reconstruction; positions are relative to the first gene's start codon

Regulated operons:
Operon rafA-rafY
  Sites: TTTCTTAAACGTTTAAGTTG at -90 (score 5); TCACTTAAACGTTTAAGTTT at -69 (score 4.9)
  rafA (ECA0754): Alpha-galactosidase (EC 3.2.1.22)
  rafY (ECA0753): Raffinose permease
